MNXR167647: reaction in the MetaNetX namespace

Reaction: (19Z,22Z,25Z,28Z,31Z)-tetratriacontapentaenoyl-CoA + NADP(+) = (2E,19Z,22Z,25Z,28Z,31Z)-tetratriacontahexaenoyl-CoA + H(+) + NADPH
Mass and charge balanced.
Compounds:
- (19Z,22Z,25Z,28Z,31Z)-tetratriacontapentaenoyl-CoA (MNXM145950; chebi:74260), C55H88N7O17P3S, charge -4, SMILES CC/C=C\C/C=C\C/C=C\C/C=C\C/C=C\CCCCCCCCCCCCCCCCCC(=O)SCCNC(=O)CCNC(=O)[C@H](O)C(C)(C)COP(=O)([O-])OP(=O)([O-])OC[C@H]1O[C@@H](N2C=NC3=C2N=CN=C3N)[C@H](O)[C@@H]1OP(=O)([O-])[O-]
- NADP(+) (MNXM5; chebi:58349), C21H25N7O17P3, charge -3, SMILES NC(=O)C1=CC=C[N+]([C@@H]2O[C@H](COP(=O)([O-])OP(=O)([O-])OC[C@H]3O[C@@H](N4C=NC5=C4N=CN=C5N)[C@H](OP(=O)([O-])[O-])[C@@H]3O)[C@@H](O)[C@H]2O)=C1
- (2E,19Z,22Z,25Z,28Z,31Z)-tetratriacontahexaenoyl-CoA (MNXM145981; chebi:76476), C55H86N7O17P3S, charge -4, SMILES CC/C=C\C/C=C\C/C=C\C/C=C\C/C=C\CCCCCCCCCCCCCCC/C=C/C(=O)SCCNC(=O)CCNC(=O)[C@H](O)C(C)(C)COP(=O)([O-])OP(=O)([O-])OC[C@H]1O[C@@H](N2C=NC3=C2N=CN=C3N)[C@H](O)[C@@H]1OP(=O)([O-])[O-]
- H(+) (MNXM1; mnx:PROTON), H, charge 1, SMILES [H+]
- NADPH (MNXM738702; chebi:57783), C21H26N7O17P3, charge -4, SMILES NC(=O)C1=CN([C@@H]2O[C@H](COP(=O)([O-])OP(=O)([O-])OC[C@H]3O[C@@H](N4C=NC5=C4N=CN=C5N)[C@H](OP(=O)([O-])[O-])[C@@H]3O)[C@@H](O)[C@H]2O)C=CC1

The same reaction in each source database:
- Rhea 39539: (2E,19Z,22Z,25Z,28Z,31Z)-tetratriacontahexaenoyl-CoA + NADPH + H(+) = (19Z,22Z,25Z,28Z,31Z)-tetratriacontapentaenoyl-CoA + NADP(+)
